3alpha-hydroxy-5beta-androstan-17-one 3-glucosiduronic acid (Homo sapiens): relations recorded in Recon X
These relations were computed from reaction records, so a cited paper may support only one of the underlying steps.

3alpha-hydroxy-5beta-androstan-17-one 3-glucosiduronic acid is produced from 3alpha-hydroxy-5beta-androstan-17-one [PMID 9295054, 15117964]; UDP-alpha-D-glucuronate(3-) [PMID 9295054, 15117964].